# CAMK2D
Organism: Homo sapiens
Identifier: Q13557
Protein name: Calcium/calmodulin-dependent protein kinase type II subunit delta

Regulation collected from pathway and interaction resources:
1. CAMK2D (Calcium/calmodulin-dependent protein kinase type II subunit delta) activates CAMK2D [DIP, HINT, HPRD, HPRD-phos, IntAct, SIGNOR, dbPTM, iPTMnet; PMID 20668654, 18082144, 36496072, 36949045, 17192257, 18452278, 18691976, 19413330, 20068231, 20166139, 25416956, 31515488, 19725819, 16690701, 19369195]
2. CAMK2B (Calcium/calmodulin-dependent protein kinase type II subunit beta) acts on CAMK2D [DIP, HINT, HPRD, HuRI, IntAct, PhosphoPoint; PMID 20668654, 29426014, 32707033, 33961781, 16185778, 32296183]
3. CALM1 (Calmodulin-1) activates CAMK2D [DIP, HINT, IntAct, KEGG-MEDICUS, Wang; PMID 20668654, 35271311, 36496072]
4. CALM3 (Calmodulin-3) activates CAMK2D [DIP, HINT, IntAct, KEGG-MEDICUS, Wang; PMID 20668654, 33961781, 35271311]
5. CALM2 (Calmodulin-2) activates CAMK2D [DIP, IntAct, KEGG-MEDICUS, Wang; PMID 20668654]
6. Signalling regulators without a cited paper, each activates CAMK2D: CALML3, CALML5, CALML6, IFNG, IFNGR1, JAK1, JAK2 [Wang]
7. AR (Androgen receptor) regulates transcription of CAMK2D [HTRIdb; PMID 20610535]
8. FOXP3 (Forkhead box protein P3) regulates transcription of CAMK2D [HTRIdb; PMID 20554955]
9. hsa-miR-145 targets the mRNA of CAMK2D [ncRDeathDB; PMID 23702479]
10. hsa-miR-145-3p targets the mRNA of CAMK2D [ncRDeathDB; PMID 23702479]
11. Small molecules without a cited paper, each acts on CAMK2D: 123631 [CancerDrugsDB]
12. Phosphorylation at Thr287 by CAMK2D [PhosphoSite]
13. Phosphorylation at Ser315 by CAMK2D [HPRD, KEA, PhosphoSite, phosphoELM; PMID 17192257, 18691976, 20068231, 20166139]
14. Phosphorylation at Ser319 by CAMK2D [HPRD, KEA, PhosphoSite, phosphoELM; PMID 17192257, 18691976, 20068231]
15. Phosphorylation at Thr331 by CAMK2D [HPRD, KEA, PhosphoSite; PMID 17192257, 18691976, 20166139]
16. Phosphorylation at Ser333 by CAMK2D [HPRD, KEA, PhosphoSite; PMID 17192257, 18691976, 19413330]
17. Phosphorylation at Ser334 by CAMK2D [HPRD, KEA, PhosphoSite; PMID 17192257, 18691976]
18. Phosphorylation at Thr337 by CAMK2D [HPRD, KEA, PhosphoSite, phosphoELM; PMID 17192257, 18452278, 18691976, 20166139]
19. Binding partners, no direction known: CAMK2A [DIP, HINT, HuRI, IntAct, SPIKE; PMID 20668654, 17353931, 25852190, 32707033, 33961781]; CAMK2G [DIP, HINT, HuRI, IntAct; PMID 20668654, 32707033, 33961781, 35271311]; DNAL4 [HINT, IntAct; PMID 33961781, 25416956, 31515488]; TTC5 [HuRI, IntAct; PMID 25416956, 31515488]

Intercellular roles and location: intracellular, ion channel, plasma membrane, receptor, transmembrane, transporter
NetPath pathways: Transforming growth factor beta (TGF-beta) receptor